IL1R1 (Homo sapiens): relations recorded in Comparative Toxicogenomics Database
Pathway Commons computed the links between genes from records about chemicals. Many just mean that two genes share a chemical or a treatment in the cited papers.

IL1R1 has its expression controlled by BMP4 [PMID 34480604]; EGF [PMID 34480604]; FGF1 [PMID 34480604]; FGF2 [PMID 34480604]; FGF9 [PMID 34480604]; HGF [PMID 34480604]; HNRNPD [PMID 21135123]; INHBA [PMID 34480604]; INS [PMID 28628672]; LCN2 [PMID 24570342]; NOG [PMID 27188386]; PPARG [PMID 16197558]; SOD2 [PMID 21045076]; TGFB1 [PMID 30165855]; TNF [PMID 30096344]; WNT3A [PMID 34480604].
IL1R1 has its state changed by AKR1C3 [PMID 16354686, 21910479]; AKR7A2 [PMID 16354686, 21910479]; ALB [PMID 11961005, 16354686]; ALOX5 [PMID 10698703, 16354686]; AOC3 [PMID 16081681, 16354686]; APP [PMID 12192006, 16354686, 24276282]; ATP7A [PMID 16354686, 29058724]; CAT [PMID 7491977, 9825118, 11297530, 11641398, 16354686, 18930813 and 7 more]; CSF2 [PMID 16354686, 37871686]; CYP1A1 [PMID 16354686, 25061110]; CYP1A2 [PMID 16354686, 25061110]; CYP2C9 [PMID 16354686, 25061110]; CYP2D6 [PMID 16354686, 25061110]; CYP2E1 [PMID 16354686, 25061110]; CYP3A4 [PMID 16354686, 25061110]; CYP4A11 [PMID 16354686, 25061110]; DCXR [PMID 16354686, 28595002]; GPX1 [PMID 8824885, 16354686]; HTN3 [PMID 16354686, 18975018]; IAPP [PMID 16354686, 23793354]; IFNG [PMID 16354686, 24518246]; IGF1 [PMID 16354686, 22843358]; IL13 [PMID 16354686, 24518246]; IL1B [PMID 10802230, 16354686]; INS [PMID 16354686, 22031853].
IL1R1 has its state changed by NQO1 [PMID 9343371, 15044633, 16354686]; POR [PMID 16354686, 20561902, 21215309, 25061110, 27558805, 29058724]; PRDX1 [PMID 16354686]; PRKCD [PMID 16354686, 25523949]; PRNP [PMID 16354686, 17112476]; SIRT6 [PMID 16354686, 36356655]; SLC45A4 [PMID 16354686, 29058724]; SNCA [PMID 16354686]; SOD1 [PMID 8824885, 16354686]; SOD2 [PMID 10464329, 11297530, 12538496, 16162655, 16354686, 16910777 and 5 more]; TNF [PMID 7534305, 9374527, 10802230, 12723939, 16354686, 19608869 and 1 more]; VEGFA [PMID 16354686, 31162603].
IL1R1 is affected by (-)-demecolcine [PMID 23649840]; (-)-epigallocatechin 3-gallate [PMID 22079256]; 1,10-phenanthroline [PMID 19502547]; 17beta-estradiol [PMID 15171707, 16202921, 19619570, 21185374, 30165855, 31614463]; 17beta-hydroxy-5alpha-androstan-3-one [PMID 29581250]; 2,2',4,4'-Tetrabromodiphenyl ether [PMID 23146750]; 2,3,7,8-tetrachlorodibenzodioxine [PMID 15667827, 19619570, 19770486, 20106945, 21632981, 26290441 and 1 more]; 3,3',4,4',5-pentachlorobiphenyl [PMID 35618242]; 3-isobutyl-1-methyl-7H-xanthine [PMID 28628672]; 4,4'-sulfonyldiphenol [PMID 31601247]; 4-\{[(5,5,8,8-tetramethyl-5,6,7,8-tetrahydronaphthalen-2-yl)carbonyl]amino\}benzoic acid [PMID 16982809]; AH23848 [PMID 19407222]; Arsenic [PMID 19945496, 25304211]; Bardoxolone methyl [PMID 34480604]; CHIR 99021 [PMID 34480604]; Copper [PMID 30911355]; Dasatinib [PMID 17962511]; Enterolactone [PMID 19167446]; L-ascorbic acid [PMID 34480604]; L-ascorbic acid 2-phosphate [PMID 34480604]; Licochalcone B [PMID 33647349]; Nor-9-carboxy-delta9-THC [PMID 30521419]; Rosiglitazone [PMID 16982809]; S-(1,2-dichlorovinyl)-L-cysteine [PMID 35811015]; Silver [PMID 22342292, 23086748, 24462830].
IL1R1 is affected by Vincristine [PMID 23649840]; XAV939 [PMID 34480604]; aflatoxin B1 [PMID 27153756]; albendazole [PMID 16861626]; all-trans-retinoic acid [PMID 21934132]; arotinoid acid [PMID 34480604]; atrazine [PMID 18585445]; benzene [PMID 33064461]; benzo[a]pyrene [PMID 22316170, 27901495]; bis(2-ethylhexyl) phthalate [PMID 31163220]; bisphenol A [PMID 29275510, 30951980, 35598803]; bisphenol F [PMID 28628672]; bortezomib [PMID 17895889]; butanal [PMID 26079696]; calcitriol [PMID 16002434]; cannabidiol [PMID 27932991, 31250491, 31801206]; cannabinoid [PMID 31250491]; carbamazepine [PMID 24752500]; chelator [PMID 30911355]; chenodeoxycholic acid [PMID 33819548]; chromium(6+) [PMID 30690063]; chrysin [PMID 20816778]; ciglitazone [PMID 16197558]; cisplatin [PMID 27392435]; copper(II) sulfate [PMID 18579281, 19549813].
IL1R1 is affected by cortisol [PMID 34480604]; cosmetic [PMID 33325755]; coumestrol [PMID 19167446]; cyclosporin A [PMID 25562108, 27989131, 34681664]; deoxycholic acid [PMID 33819548]; dexamethasone [PMID 28628672]; diclofenac [PMID 24752500]; diethyl maleate [PMID 34480604]; dimethyl sulfoxide [PMID 21878375]; dorsomorphin [PMID 27188386]; doxorubicin [PMID 29803840]; ellagic acid [PMID 20816778]; erlotinib hydrochloride [PMID 27738319]; flame retardant [PMID 33325755]; fonofos [PMID 22847954]; formaldehyde [PMID 20655997, 23649840]; fullerene [PMID 22342292]; fulvestrant [PMID 31601247]; gallic acid [PMID 34408198]; glycochenodeoxycholic acid [PMID 33819548]; glycocholic acid [PMID 33819548]; glycodeoxycholic acid [PMID 33819548]; hydrogen peroxide [PMID 16354686]; indirubin [PMID 15056799]; indometacin [PMID 28628672].
IL1R1 is affected by ivermectin [PMID 16861626]; lenalidomide [PMID 15618473]; lipopolysaccharide [PMID 13679239, 15371095, 21045076, 21135123, 25843059, 35811015]; nickel sulfate [PMID 22714537]; o-anisidine [PMID 28089782]; ozone [PMID 35430440]; paclitaxel [PMID 15907983]; paracetamol [PMID 21420995, 26690555, 29246445, 33387578, 33819548]; parathion [PMID 22847954]; perfluorooctane-1-sulfonic acid [PMID 32219433, 32790152]; perfluorooctanoic acid [PMID 32790152, 33325755]; phenobarbital [PMID 19159669]; phenylmercury acetate [PMID 26272509, 27188386]; phorbol 13-acetate 12-myristate [PMID 21045076]; phytoestrogen [PMID 33325755]; plasticiser [PMID 33325755]; potassium chromate [PMID 22079256, 22714537]; progesterone [PMID 20726854, 20864642, 21795739, 23012394]; prostaglandin E2 [PMID 19273625, 19407222]; quercetin [PMID 15309432, 21356098, 21632981, 23727915]; raloxifene hydrochloride [PMID 21185374]; silicon dioxide [PMID 25895662]; silver molecular entity [PMID 30096344]; sodium arsenite [PMID 22714537, 24570342, 28595984, 34032870]; sulforaphane [PMID 26833863, 31838189].
IL1R1 is affected by sulindac sulfide [PMID 16184548]; tartrazine [PMID 33819548]; terbufos [PMID 22847954]; testosterone [PMID 33359661]; thalidomide [PMID 15618473]; toluene [PMID 33064461]; trichostatin A [PMID 24935251]; triclosan [PMID 30510588, 33819548, 34681664]; valproic acid [PMID 23179753, 24383497, 25979313, 26272509, 27188386, 28001369 and 1 more]; zoledronic acid [PMID 24714768].
IL1R1 is in a complex with ARRB1; MYD88 [PMID 12620219]; SRC; TRAF6 [PMID 12620219].